Rhou (MGI:MGI:1916831)
Organism: Mus musculus
Type: Gene Ontology causal activity model

Annotated activities:
- Rhou has GTPase activity [mutant phenotype: PMID 11459829]
- Rhou acts causally upstream of or within Rac protein signal transduction [direct assay: PMID 11459829]
- Rhou acts causally upstream of or within G1/S transition of mitotic cell cycle [direct assay: PMID 11459829]
- Rhou acts causally upstream of or within actin cytoskeleton organization [direct assay: PMID 11459829]
- Rhou acts causally upstream of or within regulation of cell shape [direct assay: PMID 11459829]